IGKV1OR-2 (Homo sapiens): relations recorded in Comparative Toxicogenomics Database

IGKV1OR-2 is affected by benzo[a]pyrene [PMID 32234424].